NDOR1: pathway-derived functional interactions
Reactome functional interaction network. Organism: Homo sapiens.

- NDOR1 acts on [catalysis] NUBP1, NUBP2.
- NDOR1 is acted on by [activation] ABCB7.
- NDOR1 is functionally linked, without direction, to [same complex] CIAPIN1.